Pathway figure: Rhodiola rosea: A Therapeutic Candidate on Cardiovascular Diseases
Paper: Rhodiola rosea: A Therapeutic Candidate on Cardiovascular Diseases. Yingqing Chen, et al. Oxid Med Cell Longev. 2022;2022:1348795. PMC8898776, F7

Caption: Antithrombotic mechanism of salidroside on AKT/GSK3β signaling pathway. Salidroside can inhibit the expression of syk, c-Src, PLCγ2, GSK3β, and platelet aggregation from inhibiting thrombosis.
